# YybR/YdeP regulon

Organism: Bacillus cereus ATCC 14579
Source: RegPrecise 3
Regulator type: Transcription factor
Regulation mode: activator
Size: 2 genes in 2 operons
Method: comparative genomics reconstruction; positions are relative to the first gene's start codon

Regulated operons:
Operon yybR
  Site: TAGTATCAAAAAAGATACTA at -42 (score 6.3)
  yybR (BC3320): Transcriptional regulator, HxlR family
Operon yfkO
  Site: TAGTATCTTTTTTGATACTA at -107 (score 6.3)
  yfkO (BC3321): Oxygen-insensitive NAD(P)H nitroreductase (EC 1.-.-.-) / Dihydropteridine reductase (EC 1.5.1.34)

Biological process: Multidrug resistance
Regulator family: HxlR
Regulator locus tag: BC3320
Regulog: YybR/YdeP - Bacillales
